A compound

[Properties]
Formula: C18H30O4
Exact mass: 310.2144
Mol weight: 310.4284

[Classification]
Lipids > FA  Fatty acyls > FA01 Fatty Acids and Conjugates > FA0105 Hydroxy fatty acids
Lipids > FA  Fatty acyls > FA02 Octadecanoids > FA0200 Other Octadecanoids

This compound is (9Z,12Z,15Z)-(7S,8S)-Dihydroxyoctadeca-9,12,15-trienoic acid.
KEGG compound C07357
Also called: (9Z,12Z,15Z)-(7S,8S)-Dihydroxyoctadeca-9,12,15-trienoate

[Cross-references]
PubChem: 9562
ChEBI: 268
LIPIDMAPS: LMFA02000226
3DMET: B02120
NIKKAJI: J997.713I
